Curated lipid reactions of one Mus musculus enzyme (SwissLipids):

1. octadecasphinganine + docosanoyl-CoA => H+ + CoA + N-(docosanoyl)-sphinganine (RHEA:36536)
2. tetracosanoyl-CoA + octadecasphinganine => H+ + N-(tetracosanoyl)-sphinganine + CoA (RHEA:33592)
3. hexacosanoyl-CoA + octadecasphinganine => H+ + N-(hexacosanoyl)-sphinganine + CoA (RHEA:33352)
4. eicosanoyl-CoA + octadecasphinganine => CoA + N-(eicosanoyl)-sphinganine + H+ (RHEA:36556)
5. sphinganine + tetracosenoyl-CoA => CoA + H+ + N-tetracosenoylsphinganine (RHEA:36716)
6. sphing-4-enine + hexadecanoyl-CoA => CoA + H+ + N-(hexadecanoyl)-sphing-4-enine (RHEA:36688)
7. sphing-4-enine + octadecanoyl-CoA => CoA + H+ + N-(octadecanoyl)-sphing-4-enine (RHEA:36692)
8. octadecasphing-4-enine + eicosanoyl-CoA => N-(eicosanoyl)-sphing-4-enine + CoA + H+ (RHEA:45285)

The entry described above is Cers2 (Ceramide synthase 2, Q924Z4), Mus musculus.